RSC9 Scer binds DNA
Organism: Saccharomyces cerevisiae S288C
Type: Gene Ontology causal activity model
Gene products: RSC9

Activities:
1. DNA binding, enabled by RSC9 [PMID 11931764]